MNXR186591: reaction in the MetaNetX namespace

Reaction: 2,5,7-trihydroxy-2-(4-hydroxyphenyl)-2,3-dihydro-4H-chromen-4-one (MNXM14266) + Flavin (MNXM729101) + H2O (WATER) = Reduced flavin (MNXM728242) + O2 (MNXM735438) + (2S)-naringenin (MNXM738152)
Not balanced or not checked.
EC numbers: 1.14.14.cn

The same reaction in each source database:
- ModelSEED rxn45934: O2 + Naringenin + Reduced flavin = H2O + H+ + Flavin + 2-hydroxynaringenin
